Organism: Homo sapiens

Ligands in cell-cell communication lists:
1. 5-HT-DOPA (made or released through DDC): listed by CellChatDB v2; SerotoninDopamin signalling; non-protein signaling
2. 5HT (made or released through TPH1+TPH2+DDC+SLC18A1+SLC18A2): listed by NeuronChatDB; Neurotransmitter
3. DDC (Aromatic-L-amino-acid decarboxylase): listed by OmniPath ligrecextra
4. Dopamine: listed by MetaLinksDB; metabolite activation
5. Serotonin: listed by MEBOCOST; metabolite receptor
6. SerotoninDopamin (made or released through DDC): listed by CellPhoneDB v5; Signaling by Serotonin/Dopamine; ligand-receptor

Receptor: HTR3E
Protein name: 5-hydroxytryptamine receptor 3E